Olfr213 (MGI:MGI:3030047)
Organism: Mus musculus
Type: Gene Ontology causal activity model

Annotated activities:
- Or6d13 acts causally upstream of or within G protein-coupled receptor signaling pathway [sequence alignment: PMID 14611657]
- Or6d13 acts causally upstream of or within sensory perception of smell [sequence alignment: PMID 14611657]
- Or6d13 has olfactory receptor activity [sequence alignment: PMID 14611657]
Other statements:
- Or6d13 (located in membrane) [sequence alignment: PMID 14611657]